Reaction: AMP + Oxidized glutathione + Sulfite <-> Adenylylsulfate + 2 Reduced glutathione (SABIO-RK)

Lemna minor: adenylyl-sulfate reductase (glutathione) (EC 1.8.4.9).
  - Adenylylsulfate + Reduced glutathione => Oxidized glutathione + AMP + Sulfite; rate law Michaelis-Menten; recombinant; pH 9, 37 °C; concentration(Adenylylsulfate) 2.325e-06 to 0.00012 M, concentration(Reduced glutathione) 0.04 M, Km(Adenylylsulfate) 1.22e-05 ± 4.6e-06 M, Vmax 0.0006867 ± 0.0001033 mol s^-1 g^-1
  - Adenylylsulfate + Reduced glutathione => Oxidized glutathione + AMP + Sulfite; rate law Michaelis-Menten; recombinant; pH 9, 37 °C; Vmax 0.0006867 ± 0.0001033 mol s^-1 g^-1, concentration(Reduced glutathione) 0.00225 to 0.064 M, Km(Reduced glutathione) 0.0168 ± 0.0053 M, concentration(Adenylylsulfate) 4e-05 M
  - Reduced glutathione + Adenylylsulfate => Oxidized glutathione + AMP + Sulfite; rate law Michaelis-Menten; recombinant; pH 9, 37 °C; Vmax 0.00041 ± 9.167e-05 mol s^-1 g^-1, Km(Adenylylsulfate) 6.55e-05 ± 1.8e-05 M, concentration(Reduced glutathione) 0.01 M, concentration(AMP) 0.0025 M, concentration(Adenylylsulfate) 2.625e-06 to 1.5e-05 M
  - Reduced glutathione + Adenylylsulfate => Sulfite + Oxidized glutathione + AMP; rate law Michaelis-Menten; recombinant; pH 9, 37 °C; Km(Adenylylsulfate) 0.0001292 ± 5.2e-05 M, concentration(Adenylylsulfate) 2.625e-06 to 1.5e-05 M, concentration(Reduced glutathione) 0.01 M, concentration(AMP) 0.005 M, Vmax 0.000535 ± 0.00022 mol s^-1 g^-1
  - Reduced glutathione + Adenylylsulfate => Sulfite + Oxidized glutathione + AMP; rate law Competitive inhibition; recombinant; pH 9, 37 °C; Ki(AMP) 0.00024 ± 4e-05 M, concentration(AMP) 0 to 0.005 M, concentration(Adenylylsulfate) 2.625e-06 to 1.5e-05 M, concentration(Reduced glutathione) 0.04 M
Lemna minor: adenylyl-sulfate reductase (glutathione) (EC 1.8.4.9), lapr (Q9SCA0). Source: Adenosine 5'-phosphosulfate sulfotransferase and adenosine 5'-phosphosulfate reductase are identical enzymes (PMID 10625629).
  - Adenylylsulfate + Reduced glutathione => Oxidized glutathione + Sulfite + AMP; rate law Michaelis-Menten; recombinant; pH 9, 37 °C; Vmax 0.0006533 ± 0.0002567 mol s^-1 g^-1, Km(Adenylylsulfate) 6.5e-06 ± 3.5e-06 M, concentration(Adenylylsulfate) 2.325e-06 to 0.00012 M, kcat 56 s^-1, concentration(Reduced glutathione) 0.01 M
  - Adenylylsulfate + Reduced glutathione => AMP + Sulfite + Oxidized glutathione; rate law Michaelis-Menten; recombinant; pH 9, 37 °C; concentration(Reduced glutathione) 0.01 M, concentration(Adenylylsulfate) 2.625e-06 to 1.5e-05 M, Km(Adenylylsulfate) 4.5e-06 ± 2e-07 M, Vmax 0.0006467 ± 0.0001817 mol s^-1 g^-1
  - Reduced glutathione + Adenylylsulfate => Oxidized glutathione + Sulfite + AMP; inhibited by AMP; rate law Michaelis-Menten; recombinant; pH 9, 37 °C; concentration(Reduced glutathione) 0.01 M, concentration(Adenylylsulfate) 2.625e-06 to 1.5e-05 M, Vmax 0.0007783 ± 0.000105 mol s^-1 g^-1, Km(Adenylylsulfate) 2.71e-05 ± 3.8e-06 M, concentration(AMP) 0.0005 M
  - Adenylylsulfate + Reduced glutathione => Oxidized glutathione + AMP + Sulfite; inhibited by AMP; rate law Competitive inhibition; recombinant; pH 9, 37 °C; concentration(AMP) 0 to 0.005 M, concentration(Adenylylsulfate) 2.625e-06 to 1.5e-05 M, Ki(AMP) 0.00034 ± 6e-05 M, concentration(Reduced glutathione) 0.01 M